# Acetoacetate metabolism regulatory protein AtoC (atoC, b2220, UniProt Q06065)

Organism: Escherichia coli K-12 MG1655
General function: transcription, DNA-templated
Specific function: Member of the two-component regulatory system AtoS/AtoC involved in the transcriptional regulation of the ato genes for acetoacetate metabolism. Also an inhibitor of polyamine biosynthesis.

## Gene Ontology
Function: ATP binding; cytoplasm; negative regulation of catalytic activity; ornithine decarboxylase inhibitor activity; phosphorelay response regulator activity; phosphorelay signal transduction system; positive regulation of transcription, DNA-templated; regulation of polyamine biosynthetic process; sequence-specific DNA binding; sequence-specific DNA binding transcription factor activity; transcription regulatory region DNA binding; transcription, DNA-templated